Reaction catalysed:
- guanylylpyridinol + ATP + H(+) = guanylylpyridinol-AMP + diphosphate
Rhea reactions: guanylylpyridinol + ATP + H(+) = guanylylpyridinol-AMP + diphosphate (RHEA:85487)
Pathways recorded on its proteins:
- Cofactor biosynthesis (2)

Swiss-Prot proteins (2 in 2 organisms):
- Methanocaldococcus jannaschii (strain ATCC 43067 / DSM 2661 / JAL-1 / JCM 10045 / NBRC 100440) (Methanococcus jannaschii): hcgE (Q58104)
- Methanothermobacter marburgensis (strain ATCC BAA-927 / DSM 2133 / JCM 14651 / NBRC 100331 / OCM 82 / Marburg) (Methanobacterium thermoautotrophicum): hcgE (D9PY12)

This is EC 2.7.7.110, guanylylpyridinol adelylase.
Class: Transferases (EC 2.-.-.-) > Transferring phosphorus-containing groups (EC 2.7.-.-) > Nucleotidyltransferases (EC 2.7.7.-)
Comments:
- The enzyme, characterized from the archaeon Methanothermobacter marburgensis, participates in the biosynthesis of the iron-guanylylpyridinol (FeGP) cofactor of EC 1.12.98.2.
